ent-Cassa-12,15-diene (cpd19494) in ModelSEED biochemistry

formula C20H32, charge 0, mass 272.0; SMILES C=CC1=CC[C@@H]2[C@H](CC[C@@H]3C(C)(C)CCC[C@@]23C)[C@@H]1C; InChIKey JQPDOKGAOXSRJD-SVEODPQUSA-N

Synonyms: 5beta,8alpha,9beta,10alpha,14beta-13-ethenyl-14-methylpodocarp-12-ene; 5beta,8alpha,9beta,10alpha,14beta-14-methyl-13-vinylpodocarp-12-ene

KEGG C18226; MetaCyc CPD-4751; ChEBI 50060

Formed in:
- Copalyl diphosphate => PPi + ent-Cassa-12,15-diene (rxn15984, EC 4.2.3.28)
Consumed in:
- NADPH + O2 + H+ + ent-Cassa-12,15-diene => H2O + NADP + ent-11beta-Hydroxycassa-12,15-diene (rxn16707, EC 1.14.13.145)
- 3 O2 + ent-Cassa-12,15-diene + 3 Reduced flavin <=> 4 H2O + 3 H+ + 3 Flavin + ent-3beta-hydroxycassa-12,15-dien-2-one (rxn42637, EC 1.14.14.69)
- O2 + ent-Cassa-12,15-diene + Reduced flavin <=> H2O + H+ + Flavin + 3alpha-hydroxy-ent-cassa-12,15-diene (rxn43595)
- O2 + ent-Cassa-12,15-diene + Reduced flavin <=> H2O + H+ + Flavin + ent-11beta-Hydroxycassa-12,15-diene (rxn44222, EC 1.14.14.112)
- O2 + ent-Cassa-12,15-diene + Reduced flavin <=> H2O + H+ + Flavin + ent-cassa-12,15-dien-2beta-ol (rxn44622)
- O2 + ent-Cassa-12,15-diene + reduced [NADPH--hemoprotein reductase] <=> H2O + H+ + ent-11beta-Hydroxycassa-12,15-diene + oxidized [NADPH--hemoprotein reductase] (rxn50044)
- 3 O2 + ent-Cassa-12,15-diene + 3 reduced [NADPH--hemoprotein reductase] <=> 4 H2O + 3 H+ + ent-3beta-hydroxycassa-12,15-dien-2-one + 3 oxidized [NADPH--hemoprotein reductase] (rxn53905)
- O2 + ent-Cassa-12,15-diene + reduced [NADPH--hemoprotein reductase] <=> H2O + H+ + ent-cassa-12,15-dien-2beta-ol + oxidized [NADPH--hemoprotein reductase] (rxn53906)